Relations of Homo sapiens AADACP1 in Comparative Toxicogenomics Database, through Pathway Commons

AADACP1 is affected by 4,4'-sulfonyldiphenol [PMID 31601247]; BKM120 [PMID 36139627]; aflatoxin B1 [PMID 27153756]; benzo[a]pyrene [PMID 27901495]; bisphenol A [PMID 31601247]; methylarsonous acid [PMID 23487506]; methylisothiazolinone [PMID 31629900]; sodium arsenite [PMID 34032870]; sotorasib [PMID 36139627]; trametinib [PMID 36139627].